EC 1.3.99.28, phytoene desaturase (neurosporene-forming) (SABIO-RK enzyme)
Other names: 15-cis-phytoene:acceptor oxidoreductase (neurosporene-forming); 3-step phytoene desaturase; three-step phytoene desaturase; phytoene desaturase (ambiguous); CrtI (ambiguous)
Class: Oxidoreductases > Acting on the CH-CH group of donors > With other acceptors

Reactions measured:
- Phytoene <-> Hydrogen + Phytofluene
- zeta-Carotene <-> Hydrogen + Neurosporene